MNXR166797: reaction in the MetaNetX namespace

Reaction: a 1-acyl-sn-glycero-3-phosphoethanolamine (MNXM1107784) + a 1,2-diacyl-sn-glycerol (MNXM1108364) = a 1,2-diacyl-sn-glycero-3-phosphoethanolamine (MNXM1108118) + a 1-acyl-sn-glycerol (MNXM733606)
Not balanced or not checked.
Compounds:
- a 1-acyl-sn-glycero-3-phosphoethanolamine (MNXM1107784; chebi:64381), C6H13NO7P*, charge 0, SMILES [*]C(=O)OC[C@@H](O)COP(=O)([O-])OCC[NH3+]
- a 1,2-diacyl-sn-glycerol (MNXM1108364; chebi:17815), C5H6O5*2, charge 0, SMILES [*]C(=O)OC[C@H](CO)OC([*])=O
- a 1,2-diacyl-sn-glycero-3-phosphoethanolamine (MNXM1108118; chebi:64612), C7H12NO8P*2, charge 0, SMILES [*]C(=O)OC[C@H](COP(=O)([O-])OCC[NH3+])OC([*])=O
- a 1-acyl-sn-glycerol (MNXM733606; chebi:64683), C4H7O4*, charge 0, SMILES [*]C(=O)OC[C@@H](O)CO

The same reaction in each source database:
- Rhea 32863: a 1-acyl-sn-glycerol + a 1,2-diacyl-sn-glycero-3-phosphoethanolamine = a 1-acyl-sn-glycero-3-phosphoethanolamine + a 1,2-diacyl-sn-glycerol
